A KEGG ortholog group

Pathways
Longevity regulating pathway - worm (map04212)

Functional classification
KEGG Orthology (KO) > Brite Hierarchies > Protein families: genetic information processing > Spliceosome
KEGG Orthology (KO) > Brite Hierarchies > Protein families: signaling and cellular processes > Cytokines and neuropeptides
Spliceosome > Complex B > Other components > Complex B specific factors
Cytokines and neuropeptides > Neuropeptides > Unclassified

The ortholog described above: ubiquitin-like protein 5
KEGG ortholog K13113
Symbol: UBL5, HUB1

Genes in model organisms
Homo sapiens (human): UBL5
Mus musculus (house mouse): Ubl5c, Ubl5b, Gm5955, Gm51519, Ubl5
Drosophila melanogaster (fruit fly): ubl
Caenorhabditis elegans (nematode): ubl-5
Saccharomyces cerevisiae (budding yeast): HUB1
Arabidopsis thaliana (thale cress): AT3G45180, UBL5
Rattus norvegicus (rat): Ubl5
Danio rerio (zebrafish): ubl5
Schizosaccharomyces pombe (fission yeast): hub1
Oryza sativa japonica (Japanese rice): 112936086, 136351049, 4330046, 4349755

References
Dittmar GA et al. Role of a ubiquitin-like modification in polarized morphogenesis. Science 295:2442-6 (2002) doi:10.1126/science.1069989
Wilkinson CR et al. Ubiquitin-like protein Hub1 is required for pre-mRNA splicing and localization of an essential splicing factor in fission yeast. Curr Biol 14:2283-8 (2004) doi:10.1016/j.cub.2004.11.058
